Pathway figure: Functional network and cross-system regulatory mechanisms of TBX4
Paper: Multifaceted role of T-box transcription factor 4: From embryonic development to disease pathogenesis. Lin Yi, et al. Genes Dis. 2026 Mar;13(2). PMC12719651, F1
Possible Homo sapiens genes, matched automatically to the figure's text: TBX4, PAH, SOX9, FGF10, HAS2, FOXF1, GLI3, GLI2, SHOX2, CPO, ELF4, RUNX3

Caption: Functional network and cross-system regulatory mechanisms of TBX4. This figure illustrates the multifaceted regulatory roles of TBX4 and its pathological associations across the respiratory, musculoskeletal, and other organ systems, as well as in tumorigenesis. In the respiratory system, TBX4 governs tracheobronchial cartilage formation, alveolar and bronchiolar branching morphogenesis, and lung tissue repair. Mutations or reduced expression are linked to pulmonary arterial hypertension (PAH), neonatal respiratory failure, and tracheal malformations. Within the musculoskeletal system, TBX4 regulates hindlimb initiation, soft tissue morphogenesis, and vascular network patterning, while heterozygous mutations or point mutations (e.g., rs3744448) are linked to stiff-person syndrome (SPS) and developmental dysplasia of the hip (DDH). In other systems, TBX4 contributes to craniofacial, cardiac, genital, and anorectal development, and modulates immune homeostasis via regulation of ELF4, RUNX3, and ZMIZ1. Dysregulation of TBX4 is implicated in conditions such as cleft lip/palate, isolated cleft palate, and genital system malformations. In cancer, TBX4 exhibits dual regulatory roles: low expression drives malignant progression in non-small cell lung cancer and pancreatic ductal adenocarcinoma, while high expression exerts tumor-suppressive effects in Wilms tumor and thyroid cancer, potentially mediated through epigenetic modifications (e.g., methylation) and lncRNA regulation (e.g., TTTY15/NME1 axis). At the molecular level, TBX4 orchestrates organ morphogenesis via the SOX9–FGF10–BMP pathway, mediates tissue repair through Wnt/β-catenin and RA signaling, and dynamically modulates the tumor microenvironment via non-coding RNAs (e.g., ocu-miR-29-5p). This integrative framework highlights TBX4’s complex regulatory network, providing a systematic perspective on its roles in development, immunity, and disease pathogenesis
